sophoraflavanone G biosynthesis

Source: MetaCyc pathway diagram

Identifier: PWY-6914

Processes:
1. DMAPP + (2S)-naringenin => diphosphate + sophoraflavanone B
   catalysed by: naringenin 8-dimethylallyltransferase [plastid]; naringenin 8-dimethylallyltransferase
2. NAD(P)H + sophoraflavanone B + O2 => NAD(P)+ + leachianone G + H2O
   catalysed by: 8-dimethylallylnaringenin 2'-hydroxylase [endoplasmic reticulum]
3. H+ + leachianone G + DMAPP => diphosphate + sophoraflavanone G
   catalysed by: leachianone G 2"-dimethylallyltransferase [plastid]
